Phenylacetates
Homo sapiens, Comparative Toxicogenomics Database, MeSH D010648

Interactions in context:
- Phenylacetates inhibits the reaction [[HPGD protein results in increased metabolism of 11-hydroxy-5,8,12,14-eicosatetraenoic acid] which results in increased chemical synthesis of 11-oxoeicosatetraenoic acid] (PMID 21916491)
- [Phenylacetates results in decreased activity of HPGD protein] which results in increased abundance of 11-hydroxy-5,8,12,14-eicosatetraenoic acid (PMID 21916491)
- PON1 protein results in increased metabolism of Phenylacetates (PMID 21629682)
